RECON1 (TOP) (SBML model, repository matthiaskoenig/sbmlutils) (part 4 of 4)

E.coli core DFBA model
Model version: 1
TOP model
Main comp DFBA model by combining fba, update and bounds model with additional kinetics in the top model.
Description
This is a metabolism model of Homo sapiens in SBML format.
The content of this model has been carefully created in a manual research effort. This file has been exported from the software COBRApy and further processed with the JSBML-based ModelPolisher application.
Copyright © 2016 The Regents of the University of California.
Redistribution and use of any part of this model from BiGG Models knowledge-base, with or without modification, are permitted provided that the following conditions are met:
Redistributions of this SBML file must retain the above copyright notice, this list of conditions and the following disclaimer.
Redistributions in a different form must reproduce the above copyright notice, this list of conditions and the following disclaimer in the documentation and/or other materials provided with the distribution.
For specific licensing terms about this particular model and regulations of commercial use, see this model in BiGG Models knowledge-base.
References When using content from BiGG Models knowledge-base in your research works, please cite
King ZA, Lu JS, Dräger A, Miller PC, Federowicz S, Lerman JA, Ebrahim A, Palsson BO, and Lewis NE. (2015). BiGG Models: A platform for integrating, standardizing, and sharing genome-scale models. Nucl Acids Res. doi:10.1093/nar/gkv1049

ub_EX_fucacgalfucgalacglcgalgluside_hs_e = 999999 10^-3 mole 3600*second^-1; lb_EX_fucacngal14acglcgalgluside_hs_e = -999999 10^-3 mole 3600*second^-1; ub_EX_fucacngal14acglcgalgluside_hs_e = 999999 10^-3 mole 3600*second^-1; lb_EX_fucacngalacglcgalgluside_hs_e = -999999 10^-3 mole 3600*second^-1; ub_EX_fucacngalacglcgalgluside_hs_e = 999999 10^-3 mole 3600*second^-1; lb_EX_fucfuc12gal14acglcgalgluside_hs_e = -999999 10^-3 mole 3600*second^-1; ub_EX_fucfuc12gal14acglcgalgluside_hs_e = 999999 10^-3 mole 3600*second^-1; lb_EX_fucfuc132galacglcgal14acglcgalgluside_hs_e = -999999 10^-3 mole 3600*second^-1; ub_EX_fucfuc132galacglcgal14acglcgalgluside_hs_e = 999999 10^-3 mole 3600*second^-1; lb_EX_fucfucfucgalacglc13galacglcgal14acglcgalgluside_hs_e = -999999 10^-3 mole 3600*second^-1; ub_EX_fucfucfucgalacglc13galacglcgal14acglcgalgluside_hs_e = 999999 10^-3 mole 3600*second^-1; lb_EX_fucfucfucgalacglcgal14acglcgalgluside_hs_e = -999999 10^-3 mole 3600*second^-1
ub_EX_fucfucfucgalacglcgal14acglcgalgluside_hs_e = 999999 10^-3 mole 3600*second^-1; lb_EX_fucfucgalacglcgalgluside_hs_e = -999999 10^-3 mole 3600*second^-1; ub_EX_fucfucgalacglcgalgluside_hs_e = 999999 10^-3 mole 3600*second^-1; lb_EX_fucgal14acglcgalgluside_hs_e = -999999 10^-3 mole 3600*second^-1; ub_EX_fucgal14acglcgalgluside_hs_e = 999999 10^-3 mole 3600*second^-1; lb_EX_fucgalfucgalacglcgalgluside_hs_e = -999999 10^-3 mole 3600*second^-1; ub_EX_fucgalfucgalacglcgalgluside_hs_e = 999999 10^-3 mole 3600*second^-1; lb_EX_fucgalgbside_hs_e = -999999 10^-3 mole 3600*second^-1; ub_EX_fucgalgbside_hs_e = 999999 10^-3 mole 3600*second^-1; lb_EX_gal_e = -999999 10^-3 mole 3600*second^-1; ub_EX_gal_e = 999999 10^-3 mole 3600*second^-1; lb_EX_galacglcgalgbside_hs_e = -999999 10^-3 mole 3600*second^-1
ub_EX_galacglcgalgbside_hs_e = 999999 10^-3 mole 3600*second^-1; lb_EX_galfuc12gal14acglcgalgluside_hs_e = -999999 10^-3 mole 3600*second^-1; ub_EX_galfuc12gal14acglcgalgluside_hs_e = 999999 10^-3 mole 3600*second^-1; lb_EX_galfucgalacglcgal14acglcgalgluside_hs_e = -999999 10^-3 mole 3600*second^-1; ub_EX_galfucgalacglcgal14acglcgalgluside_hs_e = 999999 10^-3 mole 3600*second^-1; lb_EX_galgalfucfucgalacglcgalacglcgal14acglcgalgluside_hs_e = -999999 10^-3 mole 3600*second^-1; ub_EX_galgalfucfucgalacglcgalacglcgal14acglcgalgluside_hs_e = 999999 10^-3 mole 3600*second^-1; lb_EX_galgalgalthcrm_hs_e = -999999 10^-3 mole 3600*second^-1; ub_EX_galgalgalthcrm_hs_e = 999999 10^-3 mole 3600*second^-1; lb_EX_gam_e = -999999 10^-3 mole 3600*second^-1; ub_EX_gam_e = 999999 10^-3 mole 3600*second^-1; lb_EX_gbside_hs_e = -999999 10^-3 mole 3600*second^-1
ub_EX_gbside_hs_e = 999999 10^-3 mole 3600*second^-1; lb_EX_gchola_e = -999999 10^-3 mole 3600*second^-1; ub_EX_gchola_e = 999999 10^-3 mole 3600*second^-1; lb_EX_gd1b2_hs_e = -999999 10^-3 mole 3600*second^-1; ub_EX_gd1b2_hs_e = 999999 10^-3 mole 3600*second^-1; lb_EX_gd1c_hs_e = -999999 10^-3 mole 3600*second^-1; ub_EX_gd1c_hs_e = 999999 10^-3 mole 3600*second^-1; lb_EX_gdchola_e = -999999 10^-3 mole 3600*second^-1; ub_EX_gdchola_e = 999999 10^-3 mole 3600*second^-1; lb_EX_gdp_e = -999999 10^-3 mole 3600*second^-1; ub_EX_gdp_e = 999999 10^-3 mole 3600*second^-1; lb_EX_glc__D_e = -999999 10^-3 mole 3600*second^-1
ub_EX_glc__D_e = 999999 10^-3 mole 3600*second^-1; lb_EX_gln__L_e = -999999 10^-3 mole 3600*second^-1; ub_EX_gln__L_e = 999999 10^-3 mole 3600*second^-1; lb_EX_glu__L_e = -999999 10^-3 mole 3600*second^-1; ub_EX_glu__L_e = 999999 10^-3 mole 3600*second^-1; lb_EX_gluala_e = -999999 10^-3 mole 3600*second^-1; ub_EX_gluala_e = 999999 10^-3 mole 3600*second^-1; lb_EX_gly_e = -999999 10^-3 mole 3600*second^-1; ub_EX_gly_e = 999999 10^-3 mole 3600*second^-1; lb_EX_glyb_e = -999999 10^-3 mole 3600*second^-1; ub_EX_glyb_e = 999999 10^-3 mole 3600*second^-1; lb_EX_glyc_e = -999999 10^-3 mole 3600*second^-1
ub_EX_glyc_e = 999999 10^-3 mole 3600*second^-1; lb_EX_glyc__S_e = -999999 10^-3 mole 3600*second^-1; ub_EX_glyc__S_e = 999999 10^-3 mole 3600*second^-1; lb_EX_glygn2_e = -999999 10^-3 mole 3600*second^-1; ub_EX_glygn2_e = 999999 10^-3 mole 3600*second^-1; lb_EX_glygn4_e = -999999 10^-3 mole 3600*second^-1; ub_EX_glygn4_e = 999999 10^-3 mole 3600*second^-1; lb_EX_glygn5_e = -999999 10^-3 mole 3600*second^-1; ub_EX_glygn5_e = 999999 10^-3 mole 3600*second^-1; lb_EX_gmp_e = -999999 10^-3 mole 3600*second^-1; ub_EX_gmp_e = 999999 10^-3 mole 3600*second^-1; lb_EX_gp1c_hs_e = -999999 10^-3 mole 3600*second^-1
ub_EX_gp1c_hs_e = 999999 10^-3 mole 3600*second^-1; lb_EX_gp1calpha_hs_e = -999999 10^-3 mole 3600*second^-1; ub_EX_gp1calpha_hs_e = 999999 10^-3 mole 3600*second^-1; lb_EX_gq1b_hs_e = -999999 10^-3 mole 3600*second^-1; ub_EX_gq1b_hs_e = 999999 10^-3 mole 3600*second^-1; lb_EX_gq1balpha_hs_e = -999999 10^-3 mole 3600*second^-1; ub_EX_gq1balpha_hs_e = 999999 10^-3 mole 3600*second^-1; lb_EX_gsn_e = -999999 10^-3 mole 3600*second^-1; ub_EX_gsn_e = 999999 10^-3 mole 3600*second^-1; lb_EX_gt1a_hs_e = -999999 10^-3 mole 3600*second^-1; ub_EX_gt1a_hs_e = 999999 10^-3 mole 3600*second^-1; lb_EX_gthox_e = -999999 10^-3 mole 3600*second^-1
ub_EX_gthox_e = 999999 10^-3 mole 3600*second^-1; lb_EX_gthrd_e = -999999 10^-3 mole 3600*second^-1; ub_EX_gthrd_e = 999999 10^-3 mole 3600*second^-1; lb_EX_gtp_e = -999999 10^-3 mole 3600*second^-1; ub_EX_gtp_e = 999999 10^-3 mole 3600*second^-1; lb_EX_gua_e = -999999 10^-3 mole 3600*second^-1; ub_EX_gua_e = 999999 10^-3 mole 3600*second^-1; lb_EX_h2o2_e = -999999 10^-3 mole 3600*second^-1; ub_EX_h2o2_e = 999999 10^-3 mole 3600*second^-1; lb_EX_h2o_e = -999999 10^-3 mole 3600*second^-1; ub_EX_h2o_e = 999999 10^-3 mole 3600*second^-1; lb_EX_h_e = -999999 10^-3 mole 3600*second^-1
ub_EX_h_e = 999999 10^-3 mole 3600*second^-1; lb_EX_ha_e = -999999 10^-3 mole 3600*second^-1; ub_EX_ha_e = 999999 10^-3 mole 3600*second^-1; lb_EX_ha_pre1_e = -999999 10^-3 mole 3600*second^-1; ub_EX_ha_pre1_e = 999999 10^-3 mole 3600*second^-1; lb_EX_hco3_e = -999999 10^-3 mole 3600*second^-1; ub_EX_hco3_e = 999999 10^-3 mole 3600*second^-1; lb_EX_hcoumarin_e = -999999 10^-3 mole 3600*second^-1; ub_EX_hcoumarin_e = 999999 10^-3 mole 3600*second^-1; lb_EX_hdca_e = -999999 10^-3 mole 3600*second^-1; ub_EX_hdca_e = 999999 10^-3 mole 3600*second^-1; lb_EX_hdcea_e = -999999 10^-3 mole 3600*second^-1
ub_EX_hdcea_e = 999999 10^-3 mole 3600*second^-1; lb_EX_hestratriol_e = -999999 10^-3 mole 3600*second^-1; ub_EX_hestratriol_e = 999999 10^-3 mole 3600*second^-1; lb_EX_hexc_e = -999999 10^-3 mole 3600*second^-1; ub_EX_hexc_e = 999999 10^-3 mole 3600*second^-1; lb_EX_his__L_e = -999999 10^-3 mole 3600*second^-1; ub_EX_his__L_e = 999999 10^-3 mole 3600*second^-1; lb_EX_hista_e = -999999 10^-3 mole 3600*second^-1; ub_EX_hista_e = 999999 10^-3 mole 3600*second^-1; lb_EX_hom__L_e = -999999 10^-3 mole 3600*second^-1; ub_EX_hom__L_e = 999999 10^-3 mole 3600*second^-1; lb_EX_hpdca_e = -999999 10^-3 mole 3600*second^-1
ub_EX_hpdca_e = 999999 10^-3 mole 3600*second^-1; lb_EX_hspg_e = -999999 10^-3 mole 3600*second^-1; ub_EX_hspg_e = 999999 10^-3 mole 3600*second^-1; lb_EX_htaxol_e = -999999 10^-3 mole 3600*second^-1; ub_EX_htaxol_e = 999999 10^-3 mole 3600*second^-1; lb_EX_hxan_e = -999999 10^-3 mole 3600*second^-1; ub_EX_hxan_e = 999999 10^-3 mole 3600*second^-1; lb_EX_i_e = -999999 10^-3 mole 3600*second^-1; ub_EX_i_e = 999999 10^-3 mole 3600*second^-1; lb_EX_idp_e = -999999 10^-3 mole 3600*second^-1; ub_EX_idp_e = 999999 10^-3 mole 3600*second^-1; lb_EX_ile__L_e = -999999 10^-3 mole 3600*second^-1
ub_EX_ile__L_e = 999999 10^-3 mole 3600*second^-1; lb_EX_imp_e = -999999 10^-3 mole 3600*second^-1; ub_EX_imp_e = 999999 10^-3 mole 3600*second^-1; lb_EX_inost_e = -999999 10^-3 mole 3600*second^-1; ub_EX_inost_e = 999999 10^-3 mole 3600*second^-1; lb_EX_ins_e = -999999 10^-3 mole 3600*second^-1; ub_EX_ins_e = 999999 10^-3 mole 3600*second^-1; lb_EX_k_e = -999999 10^-3 mole 3600*second^-1; ub_EX_k_e = 999999 10^-3 mole 3600*second^-1; lb_EX_ksi_e = -999999 10^-3 mole 3600*second^-1; ub_EX_ksi_e = 999999 10^-3 mole 3600*second^-1; lb_EX_ksi_deg1_e = -999999 10^-3 mole 3600*second^-1
ub_EX_ksi_deg1_e = 999999 10^-3 mole 3600*second^-1; lb_EX_ksii_core2_e = -999999 10^-3 mole 3600*second^-1; ub_EX_ksii_core2_e = 999999 10^-3 mole 3600*second^-1; lb_EX_ksii_core4_e = -999999 10^-3 mole 3600*second^-1; ub_EX_ksii_core4_e = 999999 10^-3 mole 3600*second^-1; lb_EX_lac__D_e = -999999 10^-3 mole 3600*second^-1; ub_EX_lac__D_e = 999999 10^-3 mole 3600*second^-1; lb_EX_lac__L_e = -999999 10^-3 mole 3600*second^-1; ub_EX_lac__L_e = 999999 10^-3 mole 3600*second^-1; lb_EX_lcts_e = -999999 10^-3 mole 3600*second^-1; ub_EX_lcts_e = 999999 10^-3 mole 3600*second^-1; lb_EX_leu__L_e = -999999 10^-3 mole 3600*second^-1
ub_EX_leu__L_e = 999999 10^-3 mole 3600*second^-1; lb_EX_leuktrC4_e = -999999 10^-3 mole 3600*second^-1; ub_EX_leuktrC4_e = 999999 10^-3 mole 3600*second^-1; lb_EX_lgnc_e = -999999 10^-3 mole 3600*second^-1; ub_EX_lgnc_e = 999999 10^-3 mole 3600*second^-1; lb_EX_limnen_e = -999999 10^-3 mole 3600*second^-1; ub_EX_limnen_e = 999999 10^-3 mole 3600*second^-1; lb_EX_lipoate_e = -999999 10^-3 mole 3600*second^-1; ub_EX_lipoate_e = 999999 10^-3 mole 3600*second^-1; lb_EX_lneldc_e = -999999 10^-3 mole 3600*second^-1; ub_EX_lneldc_e = 999999 10^-3 mole 3600*second^-1; lb_EX_lnlc_e = -999999 10^-3 mole 3600*second^-1
ub_EX_lnlc_e = 999999 10^-3 mole 3600*second^-1; lb_EX_lnlnca_e = -999999 10^-3 mole 3600*second^-1; ub_EX_lnlnca_e = 999999 10^-3 mole 3600*second^-1; lb_EX_lnlncg_e = -999999 10^-3 mole 3600*second^-1; ub_EX_lnlncg_e = 999999 10^-3 mole 3600*second^-1; lb_EX_lpchol_hs_e = -999999 10^-3 mole 3600*second^-1; ub_EX_lpchol_hs_e = 999999 10^-3 mole 3600*second^-1; lb_EX_lys__L_e = -999999 10^-3 mole 3600*second^-1; ub_EX_lys__L_e = 999999 10^-3 mole 3600*second^-1; lb_EX_mag_hs_e = -999999 10^-3 mole 3600*second^-1; ub_EX_mag_hs_e = 999999 10^-3 mole 3600*second^-1; lb_EX_malt_e = -999999 10^-3 mole 3600*second^-1
ub_EX_malt_e = 999999 10^-3 mole 3600*second^-1; lb_EX_malttr_e = -999999 10^-3 mole 3600*second^-1; ub_EX_malttr_e = 999999 10^-3 mole 3600*second^-1; lb_EX_man_e = -999999 10^-3 mole 3600*second^-1; ub_EX_man_e = 999999 10^-3 mole 3600*second^-1; lb_EX_meoh_e = -999999 10^-3 mole 3600*second^-1; ub_EX_meoh_e = 999999 10^-3 mole 3600*second^-1; lb_EX_mepi_e = -999999 10^-3 mole 3600*second^-1; ub_EX_mepi_e = 999999 10^-3 mole 3600*second^-1; lb_EX_mercplaccys_e = -999999 10^-3 mole 3600*second^-1; ub_EX_mercplaccys_e = 999999 10^-3 mole 3600*second^-1; lb_EX_met__L_e = -999999 10^-3 mole 3600*second^-1
ub_EX_met__L_e = 999999 10^-3 mole 3600*second^-1; lb_EX_mthgxl_e = -999999 10^-3 mole 3600*second^-1; ub_EX_mthgxl_e = 999999 10^-3 mole 3600*second^-1; lb_EX_n2m2nmasn_e = -999999 10^-3 mole 3600*second^-1; ub_EX_n2m2nmasn_e = 999999 10^-3 mole 3600*second^-1; lb_EX_na1_e = -999999 10^-3 mole 3600*second^-1; ub_EX_na1_e = 999999 10^-3 mole 3600*second^-1; lb_EX_nac_e = -999999 10^-3 mole 3600*second^-1; ub_EX_nac_e = 999999 10^-3 mole 3600*second^-1; lb_EX_nad_e = -999999 10^-3 mole 3600*second^-1; ub_EX_nad_e = 999999 10^-3 mole 3600*second^-1; lb_EX_nadp_e = -999999 10^-3 mole 3600*second^-1
ub_EX_nadp_e = 999999 10^-3 mole 3600*second^-1; lb_EX_ncam_e = -999999 10^-3 mole 3600*second^-1; ub_EX_ncam_e = 999999 10^-3 mole 3600*second^-1; lb_EX_nh4_e = -999999 10^-3 mole 3600*second^-1; ub_EX_nh4_e = 999999 10^-3 mole 3600*second^-1; lb_EX_nifedipine_e = -999999 10^-3 mole 3600*second^-1; ub_EX_nifedipine_e = 999999 10^-3 mole 3600*second^-1; lb_EX_no_e = -999999 10^-3 mole 3600*second^-1; ub_EX_no_e = 999999 10^-3 mole 3600*second^-1; lb_EX_npthl_e = -999999 10^-3 mole 3600*second^-1; ub_EX_npthl_e = 999999 10^-3 mole 3600*second^-1; lb_EX_nrpphr_e = -999999 10^-3 mole 3600*second^-1
ub_EX_nrpphr_e = 999999 10^-3 mole 3600*second^-1; lb_EX_nrpphrsf_e = -999999 10^-3 mole 3600*second^-1; ub_EX_nrpphrsf_e = 999999 10^-3 mole 3600*second^-1; lb_EX_nrvnc_e = -999999 10^-3 mole 3600*second^-1; ub_EX_nrvnc_e = 999999 10^-3 mole 3600*second^-1; lb_EX_o2_e = -999999 10^-3 mole 3600*second^-1; ub_EX_o2_e = 999999 10^-3 mole 3600*second^-1; lb_EX_o2s_e = -999999 10^-3 mole 3600*second^-1; ub_EX_o2s_e = 999999 10^-3 mole 3600*second^-1; lb_EX_oagd3_hs_e = -999999 10^-3 mole 3600*second^-1; ub_EX_oagd3_hs_e = 999999 10^-3 mole 3600*second^-1; lb_EX_oagt3_hs_e = -999999 10^-3 mole 3600*second^-1
ub_EX_oagt3_hs_e = 999999 10^-3 mole 3600*second^-1; lb_EX_ocdca_e = -999999 10^-3 mole 3600*second^-1; ub_EX_ocdca_e = 999999 10^-3 mole 3600*second^-1; lb_EX_ocdcea_e = -999999 10^-3 mole 3600*second^-1; ub_EX_ocdcea_e = 999999 10^-3 mole 3600*second^-1; lb_EX_octa_e = -999999 10^-3 mole 3600*second^-1; ub_EX_octa_e = 999999 10^-3 mole 3600*second^-1; lb_EX_oh1_e = -999999 10^-3 mole 3600*second^-1; ub_EX_oh1_e = 999999 10^-3 mole 3600*second^-1; lb_EX_omeprazole_e = -999999 10^-3 mole 3600*second^-1; ub_EX_omeprazole_e = 999999 10^-3 mole 3600*second^-1; lb_EX_onpthl_e = -999999 10^-3 mole 3600*second^-1
ub_EX_onpthl_e = 999999 10^-3 mole 3600*second^-1; lb_EX_orn_e = -999999 10^-3 mole 3600*second^-1; ub_EX_orn_e = 999999 10^-3 mole 3600*second^-1; lb_EX_oxa_e = -999999 10^-3 mole 3600*second^-1; ub_EX_oxa_e = 999999 10^-3 mole 3600*second^-1; lb_EX_paf_hs_e = -999999 10^-3 mole 3600*second^-1; ub_EX_paf_hs_e = 999999 10^-3 mole 3600*second^-1; lb_EX_pchol_hs_e = -999999 10^-3 mole 3600*second^-1; ub_EX_pchol_hs_e = 999999 10^-3 mole 3600*second^-1; lb_EX_pe_hs_e = -999999 10^-3 mole 3600*second^-1; ub_EX_pe_hs_e = 999999 10^-3 mole 3600*second^-1; lb_EX_peplys_e = -999999 10^-3 mole 3600*second^-1
ub_EX_peplys_e = 999999 10^-3 mole 3600*second^-1; lb_EX_perillyl_e = -999999 10^-3 mole 3600*second^-1; ub_EX_perillyl_e = 999999 10^-3 mole 3600*second^-1; lb_EX_pglyc_hs_e = -999999 10^-3 mole 3600*second^-1; ub_EX_pglyc_hs_e = 999999 10^-3 mole 3600*second^-1; lb_EX_phe__L_e = -999999 10^-3 mole 3600*second^-1; ub_EX_phe__L_e = 999999 10^-3 mole 3600*second^-1; lb_EX_pheacgln_e = -999999 10^-3 mole 3600*second^-1; ub_EX_pheacgln_e = 999999 10^-3 mole 3600*second^-1; lb_EX_pheme_e = -999999 10^-3 mole 3600*second^-1; ub_EX_pheme_e = 999999 10^-3 mole 3600*second^-1; lb_EX_phllqne_e = -999999 10^-3 mole 3600*second^-1
ub_EX_phllqne_e = 999999 10^-3 mole 3600*second^-1; lb_EX_phyt_e = -999999 10^-3 mole 3600*second^-1; ub_EX_phyt_e = 999999 10^-3 mole 3600*second^-1; lb_EX_pi_e = -999999 10^-3 mole 3600*second^-1; ub_EX_pi_e = 999999 10^-3 mole 3600*second^-1; lb_EX_pnto__R_e = -999999 10^-3 mole 3600*second^-1; ub_EX_pnto__R_e = 999999 10^-3 mole 3600*second^-1; lb_EX_ppa_e = -999999 10^-3 mole 3600*second^-1; ub_EX_ppa_e = 999999 10^-3 mole 3600*second^-1; lb_EX_pro__D_e = -999999 10^-3 mole 3600*second^-1; ub_EX_pro__D_e = 999999 10^-3 mole 3600*second^-1; lb_EX_pro__L_e = -999999 10^-3 mole 3600*second^-1
ub_EX_pro__L_e = 999999 10^-3 mole 3600*second^-1; lb_EX_prostgd2_e = -999999 10^-3 mole 3600*second^-1; ub_EX_prostgd2_e = 999999 10^-3 mole 3600*second^-1; lb_EX_prostge1_e = -999999 10^-3 mole 3600*second^-1; ub_EX_prostge1_e = 999999 10^-3 mole 3600*second^-1; lb_EX_prostge2_e = -999999 10^-3 mole 3600*second^-1; ub_EX_prostge2_e = 999999 10^-3 mole 3600*second^-1; lb_EX_prostgf2_e = -999999 10^-3 mole 3600*second^-1; ub_EX_prostgf2_e = 999999 10^-3 mole 3600*second^-1; lb_EX_ps_hs_e = -999999 10^-3 mole 3600*second^-1; ub_EX_ps_hs_e = 999999 10^-3 mole 3600*second^-1; lb_EX_ptdca_e = -999999 10^-3 mole 3600*second^-1
ub_EX_ptdca_e = 999999 10^-3 mole 3600*second^-1; lb_EX_pydam_e = -999999 10^-3 mole 3600*second^-1; ub_EX_pydam_e = 999999 10^-3 mole 3600*second^-1; lb_EX_pydx_e = -999999 10^-3 mole 3600*second^-1; ub_EX_pydx_e = 999999 10^-3 mole 3600*second^-1; lb_EX_pydxn_e = -999999 10^-3 mole 3600*second^-1; ub_EX_pydxn_e = 999999 10^-3 mole 3600*second^-1; lb_EX_pyr_e = -999999 10^-3 mole 3600*second^-1; ub_EX_pyr_e = 999999 10^-3 mole 3600*second^-1; lb_EX_rbt_e = -999999 10^-3 mole 3600*second^-1; ub_EX_rbt_e = 999999 10^-3 mole 3600*second^-1; lb_EX_retfa_e = -999999 10^-3 mole 3600*second^-1
ub_EX_retfa_e = 999999 10^-3 mole 3600*second^-1; lb_EX_retinol_9_cis_e = -999999 10^-3 mole 3600*second^-1; ub_EX_retinol_9_cis_e = 999999 10^-3 mole 3600*second^-1; lb_EX_retinol_e = -999999 10^-3 mole 3600*second^-1; ub_EX_retinol_e = 999999 10^-3 mole 3600*second^-1; lb_EX_retinol_cis_11_e = -999999 10^-3 mole 3600*second^-1; ub_EX_retinol_cis_11_e = 999999 10^-3 mole 3600*second^-1; lb_EX_retn_e = -999999 10^-3 mole 3600*second^-1; ub_EX_retn_e = 999999 10^-3 mole 3600*second^-1; lb_EX_retnglc_e = -999999 10^-3 mole 3600*second^-1; ub_EX_retnglc_e = 999999 10^-3 mole 3600*second^-1; lb_EX_retpalm_e = -999999 10^-3 mole 3600*second^-1
ub_EX_retpalm_e = 999999 10^-3 mole 3600*second^-1; lb_EX_rib__D_e = -999999 10^-3 mole 3600*second^-1; ub_EX_rib__D_e = 999999 10^-3 mole 3600*second^-1; lb_EX_ribflv_e = -999999 10^-3 mole 3600*second^-1; ub_EX_ribflv_e = 999999 10^-3 mole 3600*second^-1; lb_EX_s2l2fn2m2masn_e = -999999 10^-3 mole 3600*second^-1; ub_EX_s2l2fn2m2masn_e = 999999 10^-3 mole 3600*second^-1; lb_EX_s2l2n2m2masn_e = -999999 10^-3 mole 3600*second^-1; ub_EX_s2l2n2m2masn_e = 999999 10^-3 mole 3600*second^-1; lb_EX_sarcs_e = -999999 10^-3 mole 3600*second^-1; ub_EX_sarcs_e = 999999 10^-3 mole 3600*second^-1; lb_EX_sel_e = -999999 10^-3 mole 3600*second^-1
ub_EX_sel_e = 999999 10^-3 mole 3600*second^-1; lb_EX_ser__D_e = -999999 10^-3 mole 3600*second^-1; ub_EX_ser__D_e = 999999 10^-3 mole 3600*second^-1; lb_EX_ser__L_e = -999999 10^-3 mole 3600*second^-1; ub_EX_ser__L_e = 999999 10^-3 mole 3600*second^-1; lb_EX_sl__L_e = -999999 10^-3 mole 3600*second^-1; ub_EX_sl__L_e = 999999 10^-3 mole 3600*second^-1; lb_EX_so4_e = -999999 10^-3 mole 3600*second^-1; ub_EX_so4_e = 999999 10^-3 mole 3600*second^-1; lb_EX_spc_hs_e = -999999 10^-3 mole 3600*second^-1; ub_EX_spc_hs_e = 999999 10^-3 mole 3600*second^-1; lb_EX_sph1p_e = -999999 10^-3 mole 3600*second^-1
ub_EX_sph1p_e = 999999 10^-3 mole 3600*second^-1; lb_EX_sphs1p_e = -999999 10^-3 mole 3600*second^-1; ub_EX_sphs1p_e = 999999 10^-3 mole 3600*second^-1; lb_EX_srtn_e = -999999 10^-3 mole 3600*second^-1; ub_EX_srtn_e = 999999 10^-3 mole 3600*second^-1; lb_EX_strch1_e = -999999 10^-3 mole 3600*second^-1; ub_EX_strch1_e = 999999 10^-3 mole 3600*second^-1; lb_EX_strch2_e = -999999 10^-3 mole 3600*second^-1; ub_EX_strch2_e = 999999 10^-3 mole 3600*second^-1; lb_EX_strdnc_e = -999999 10^-3 mole 3600*second^-1; ub_EX_strdnc_e = 999999 10^-3 mole 3600*second^-1; lb_EX_succ_e = -999999 10^-3 mole 3600*second^-1
ub_EX_succ_e = 999999 10^-3 mole 3600*second^-1; lb_EX_sucr_e = -999999 10^-3 mole 3600*second^-1; ub_EX_sucr_e = 999999 10^-3 mole 3600*second^-1; lb_EX_tag_hs_e = -999999 10^-3 mole 3600*second^-1; ub_EX_tag_hs_e = 999999 10^-3 mole 3600*second^-1; lb_EX_tag__D_e = -999999 10^-3 mole 3600*second^-1; ub_EX_tag__D_e = 999999 10^-3 mole 3600*second^-1; lb_EX_taur_e = -999999 10^-3 mole 3600*second^-1; ub_EX_taur_e = 999999 10^-3 mole 3600*second^-1; lb_EX_taxol_e = -999999 10^-3 mole 3600*second^-1; ub_EX_taxol_e = 999999 10^-3 mole 3600*second^-1; lb_EX_tchola_e = -999999 10^-3 mole 3600*second^-1
ub_EX_tchola_e = 999999 10^-3 mole 3600*second^-1; lb_EX_tcynt_e = -999999 10^-3 mole 3600*second^-1; ub_EX_tcynt_e = 999999 10^-3 mole 3600*second^-1; lb_EX_tdchola_e = -999999 10^-3 mole 3600*second^-1; ub_EX_tdchola_e = 999999 10^-3 mole 3600*second^-1; lb_EX_tethex3_e = -999999 10^-3 mole 3600*second^-1; ub_EX_tethex3_e = 999999 10^-3 mole 3600*second^-1; lb_EX_tetpent3_e = -999999 10^-3 mole 3600*second^-1; ub_EX_tetpent3_e = 999999 10^-3 mole 3600*second^-1; lb_EX_tetpent6_e = -999999 10^-3 mole 3600*second^-1; ub_EX_tetpent6_e = 999999 10^-3 mole 3600*second^-1; lb_EX_tettet6_e = -999999 10^-3 mole 3600*second^-1
ub_EX_tettet6_e = 999999 10^-3 mole 3600*second^-1; lb_EX_thf_e = -999999 10^-3 mole 3600*second^-1; ub_EX_thf_e = 999999 10^-3 mole 3600*second^-1; lb_EX_thm_e = -999999 10^-3 mole 3600*second^-1; ub_EX_thm_e = 999999 10^-3 mole 3600*second^-1; lb_EX_thmmp_e = -999999 10^-3 mole 3600*second^-1; ub_EX_thmmp_e = 999999 10^-3 mole 3600*second^-1; lb_EX_thmtp_e = -999999 10^-3 mole 3600*second^-1; ub_EX_thmtp_e = 999999 10^-3 mole 3600*second^-1; lb_EX_thr__L_e = -999999 10^-3 mole 3600*second^-1; ub_EX_thr__L_e = 999999 10^-3 mole 3600*second^-1; lb_EX_thym_e = -999999 10^-3 mole 3600*second^-1
ub_EX_thym_e = 999999 10^-3 mole 3600*second^-1; lb_EX_thymd_e = -999999 10^-3 mole 3600*second^-1; ub_EX_thymd_e = 999999 10^-3 mole 3600*second^-1; lb_EX_thyox__L_e = -999999 10^-3 mole 3600*second^-1; ub_EX_thyox__L_e = 999999 10^-3 mole 3600*second^-1; lb_EX_tmndnc_e = -999999 10^-3 mole 3600*second^-1; ub_EX_tmndnc_e = 999999 10^-3 mole 3600*second^-1; lb_EX_tolbutamide_e = -999999 10^-3 mole 3600*second^-1; ub_EX_tolbutamide_e = 999999 10^-3 mole 3600*second^-1; lb_EX_tre_e = -999999 10^-3 mole 3600*second^-1; ub_EX_tre_e = 999999 10^-3 mole 3600*second^-1; lb_EX_triodthy_e = -999999 10^-3 mole 3600*second^-1
ub_EX_triodthy_e = 999999 10^-3 mole 3600*second^-1; lb_EX_triodthysuf_e = -999999 10^-3 mole 3600*second^-1; ub_EX_triodthysuf_e = 999999 10^-3 mole 3600*second^-1; lb_EX_trp__L_e = -999999 10^-3 mole 3600*second^-1; ub_EX_trp__L_e = 999999 10^-3 mole 3600*second^-1; lb_EX_tststeroneglc_e = -999999 10^-3 mole 3600*second^-1; ub_EX_tststeroneglc_e = 999999 10^-3 mole 3600*second^-1; lb_EX_tststerones_e = -999999 10^-3 mole 3600*second^-1; ub_EX_tststerones_e = 999999 10^-3 mole 3600*second^-1; lb_EX_tsul_e = -999999 10^-3 mole 3600*second^-1; ub_EX_tsul_e = 999999 10^-3 mole 3600*second^-1; lb_EX_ttdca_e = -999999 10^-3 mole 3600*second^-1
ub_EX_ttdca_e = 999999 10^-3 mole 3600*second^-1; lb_EX_txa2_e = -999999 10^-3 mole 3600*second^-1; ub_EX_txa2_e = 999999 10^-3 mole 3600*second^-1; lb_EX_tymsf_e = -999999 10^-3 mole 3600*second^-1; ub_EX_tymsf_e = 999999 10^-3 mole 3600*second^-1; lb_EX_tyr__L_e = -999999 10^-3 mole 3600*second^-1; ub_EX_tyr__L_e = 999999 10^-3 mole 3600*second^-1; lb_EX_udp_e = -999999 10^-3 mole 3600*second^-1; ub_EX_udp_e = 999999 10^-3 mole 3600*second^-1; lb_EX_ump_e = -999999 10^-3 mole 3600*second^-1; ub_EX_ump_e = 999999 10^-3 mole 3600*second^-1; lb_EX_ura_e = -999999 10^-3 mole 3600*second^-1
ub_EX_ura_e = 999999 10^-3 mole 3600*second^-1; lb_EX_urate_e = -999999 10^-3 mole 3600*second^-1; ub_EX_urate_e = 999999 10^-3 mole 3600*second^-1; lb_EX_urea_e = -999999 10^-3 mole 3600*second^-1; ub_EX_urea_e = 999999 10^-3 mole 3600*second^-1; lb_EX_uri_e = -999999 10^-3 mole 3600*second^-1; ub_EX_uri_e = 999999 10^-3 mole 3600*second^-1; lb_EX_utp_e = -999999 10^-3 mole 3600*second^-1; ub_EX_utp_e = 999999 10^-3 mole 3600*second^-1; lb_EX_vacc_e = -999999 10^-3 mole 3600*second^-1; ub_EX_vacc_e = 999999 10^-3 mole 3600*second^-1; lb_EX_val__L_e = -999999 10^-3 mole 3600*second^-1
ub_EX_val__L_e = 999999 10^-3 mole 3600*second^-1; lb_EX_vitd2_e = -999999 10^-3 mole 3600*second^-1; ub_EX_vitd2_e = 999999 10^-3 mole 3600*second^-1; lb_EX_vitd3_e = -999999 10^-3 mole 3600*second^-1; ub_EX_vitd3_e = 999999 10^-3 mole 3600*second^-1; lb_EX_whddca_e = -999999 10^-3 mole 3600*second^-1; ub_EX_whddca_e = 999999 10^-3 mole 3600*second^-1; lb_EX_whhdca_e = -999999 10^-3 mole 3600*second^-1; ub_EX_whhdca_e = 999999 10^-3 mole 3600*second^-1; lb_EX_whtststerone_e = -999999 10^-3 mole 3600*second^-1; ub_EX_whtststerone_e = 999999 10^-3 mole 3600*second^-1; lb_EX_whttdca_e = -999999 10^-3 mole 3600*second^-1
ub_EX_whttdca_e = 999999 10^-3 mole 3600*second^-1; lb_EX_xolest2_hs_e = -999999 10^-3 mole 3600*second^-1; ub_EX_xolest2_hs_e = 999999 10^-3 mole 3600*second^-1; lb_EX_xolest_hs_e = -999999 10^-3 mole 3600*second^-1; ub_EX_xolest_hs_e = 999999 10^-3 mole 3600*second^-1; lb_EX_xoltri24_e = -999999 10^-3 mole 3600*second^-1; ub_EX_xoltri24_e = 999999 10^-3 mole 3600*second^-1; lb_EX_xoltri25_e = -999999 10^-3 mole 3600*second^-1; ub_EX_xoltri25_e = 999999 10^-3 mole 3600*second^-1; lb_EX_xoltri27_e = -999999 10^-3 mole 3600*second^-1; ub_EX_xoltri27_e = 999999 10^-3 mole 3600*second^-1; lb_EX_xyl__D_e = -999999 10^-3 mole 3600*second^-1
ub_EX_xyl__D_e = 999999 10^-3 mole 3600*second^-1; lb_EX_xylt_e = -999999 10^-3 mole 3600*second^-1; ub_EX_xylt_e = 999999 10^-3 mole 3600*second^-1; lb_EX_gtocophe_e = -999999 10^-3 mole 3600*second^-1; ub_EX_gtocophe_e = 999999 10^-3 mole 3600*second^-1